22-oxocholest-4-en-3-one (cpd46840) in ModelSEED biochemistry

formula C24H36O2, charge 0, mass 356.547; SMILES C[C@H](CCC=O)[C@H]1CC[C@H]2[C@@H]3CC=C4CC(=O)CC[C@]4(C)[C@H]3CC[C@]12C; InChIKey LFWQARZKEMNZRJ-SVYVOUITSA-N

MetaCyc CPD-23360

Formed in:
- 24-hydroxy-3-oxocholest-4-en-26-oyl-CoA <=> Propionyl-CoA + 22-oxocholest-4-en-3-one (rxn59743)
Consumed in:
- H2O + NAD + 22-oxocholest-4-en-3-one => NADH + 2 H+ + 3-oxochol-4-en-24-oate (rxn60506)